Caption: Proposed mechanism by which melatonin exerts its proliferative and antiapoptotic effects on chicken granulosa cells. Briefly, interaction between melatonin and its receptor promotes PI3K to generate inositol phospholipids, as the second messengers activate the phosphorylation of Akt. Akt subsequently activates the mTOR-raptor complex, thereby resulting in the phosphorylation of many target proteins and finally regulating proliferation and apoptosis of chicken granulosa cells. MTR1/2 represents melatonin receptors.
Paper: Melatonin regulates chicken granulosa cell proliferation and apoptosis by activating the mTOR signaling pathway via its receptors. Er-ying Hao, et al. Poult Sci. 2020 Nov;99(11):6147-6162. PMC7647829, F11
Pathway figure: Proposed mechanism by which melatonin exerts its proliferative and antiapoptotic effects on chicken granulosa cells
